Organism: Bacillus subtilis 168
Source: DBTBS 4.1

Genes; Synonyms; Direction; Genome position; function, COG ID and conserved groups, where given
yqaF; -; 2698486..2698716; COG1476K
yqdA; yqcS, yqcA; -; 2698316..2698456
yqaG; -; 2697673..2698242
yqaH; -; 2697419..2697676
yqaI; -; 2697095..2697289
yqaJ; -; 2696030..2696989; COG5377L
yqaK; -; 2695173..2696027; COG3723L
yqaL; -; 2694420..2695097
yqaM; -; 2693597..2694457; COG1484L
yqaN; -; 2692933..2693361; COG4570L
Operon evidence: RT-PCR
Reference: Kimura T, et al (2010)
Comments:
Binding factor
Regulation; Location; Absolute position; Binding seq.(cis-element); Experimental evidence
SknR; Negative; -107:-88; 2698804..2698824; TTGGTAACAAAACGATACTTT
Kimura T, et al (2010): GS
SknR; Negative; -67:-48; 2698763..2698783; AATGTAACGAATCGATACTAT
Kimura T, et al (2010): GS
SknR; Negative; -43:-22; 2698738..2698758; TAAGTAACGAAACGTTACATT
Kimura T, et al (2010): GS

Regulated operon: yqaF-yqaN
